Purine nucleoside phosphorylase
Homo sapiens, CORUM

Purine nucleoside phosphorylase (PNP) catalyzes the phosphorolysis of purine nucleosides to corresponding bases and sugar 1-phosphate (PMID:11407314).

Synonyms: PNP homotrimer
Functions: purine-nucleoside phosphorylase activity; regulation of T cell proliferation; purine nucleoside metabolic process
Disease: PNP-deficiency is a rare inherited disease with severe combined immunodeficiency.
Drugs: Forodesine (BCX-1777, Immucillin H) inhibited human, mouse, rat, monkey and dog PNP very effectively, whitch IC50-values ranged from 0.48 to 1.57 nM. (PMID:11407314)
Cell line: in vitro
Purification: x-ray crystallography
Reference: PMID 2104852

Subunits (1):
- PNP (purine nucleoside phosphorylase): Purine nucleoside phosphorylase; 3 copies
